Organism: Homo sapiens
Source: HTRIdb
Content: experimentally verified transcription factor binding to human genes, grouped by technique and paper

Chromatin Immunoprecipitation, PMID 12853459 (1):
CEL

Electrophoretic Mobility Shift Assay, PMID 11564608 (1):
- CYP11B1 (cytochrome P450 family 11 subfamily B member 1)

Transcription factor: NR5A2 (nuclear receptor subfamily 5 group A member 2)
